# nogalavinone:NADP+ 7-oxidoreductase
KEGG reaction R09329

## Equation
Nogalaviketone + NADPH + H+ <=> Nogalavinone + NADP+

## Compounds
  NADPH (C00005, C21H30N7O17P3)
  NADP+ (C00006, C21H29N7O17P3)
  H+ (C00080, H)
  Nogalaviketone (C18630, C21H16O8)
  Nogalavinone (C18631, C21H18O8)

## Substrate-product pairs
  NADPH / NADP+ (RC00001)
  Nogalaviketone / Nogalavinone (RC00234)

## Pathways
  Biosynthesis of type II polyketide products (map01057)
  Metabolic pathways (map01100)
  Biosynthesis of secondary metabolites (map01110)

## Modules
  Nogalavinone/aklavinone biosynthesis, deoxynogalonate/deoxyaklanonate => nogalavinone/aklavinone (M00781)

## Enzymes
  (EC 1.1.1.-)

## Orthologs
  nogalaviketone/aklaviketone reductase (snoaF, dnrE, K15944)

## Comment
  C7-ketoreductase, snoaF
